# Betaxolol
KEGG compound C06849

Properties:
  Formula: C18H29NO3
  Exact mass: 307.2147
  Mol weight: 307.4278

Comment:
  Same as: D07526

Cross-references:
  CAS: 63659-18-7
  PubChem: 9067
  ChEBI: 3082
  NIKKAJI: J19.271F
